# Narlaprevir (USAN/INN)
KEGG drug D09644

Properties:
* Formula: C36H61N5O7S
* Exact mass: 707.4292
* Mol weight: 707.97

Efficacy:
* Antiviral, Protease inhibitor

Targets:
* HCV NS3/4A protease

Pathways of the targets:
* Viral genome structure (ko03230)
* Viral replication (ko03240)
* Hepatitis C (ko05160)

Class:
* Antiviral
* DG03198  Anti-HCV agent
* DG02001  HCV NS3/4A protease inhibitor

Classification:
* Anatomical Therapeutic Chemical (ATC) classification > J ANTIINFECTIVES FOR SYSTEMIC USE > J05 ANTIVIRALS FOR SYSTEMIC USE > J05A DIRECT ACTING ANTIVIRALS > J05AP Antivirals for treatment of HCV infections > J05AP14 Narlaprevir
* Drug groups > Antiviral > DG03198  Anti-HCV agent > DG02001  HCV NS3/4A protease inhibitor
* Antimicrobials > Antivirals > Polyprotein cleavage inhibitor > HCV NS3/4A inhibitor

Comment:
* Treatment of hepatitis C
* ATC code: J05AP14

Cross-references:
* CAS: 865466-24-6
* PubChem: 124490384
* ChEBI: 173104
* LigandBox: D09644
